# Dioscorin DB3S (gene DB3S, UniProt Q75N34, HMDBP12316); also called Tuber storage protein DB3S

Organism: Dioscorea polystachya
EC: 1.6.5.4, 4.2.1.1
Specific function: Storage protein of tuber. Involved in protection against oxidative stress (Probable). Has carbonate dehydratase and weak trypsin inhibitor activity detected by measuring the dehydration of sodium bicarbonate and the inhibition of trypsin-catalyzed hydrolysis of N-benzoyl-L-arginine-4-nitro anilide, respectively (PubMed:10552514). Contrarily, no carbonate dehydratase or trypsin inhibitor activity detected by measuring the hydrolysis of 4-nitrophenyl acetate or the inhibition of bovine trypsin-catalyzed hydrolysis of N-benzoyl-L-arginine ethyl ester, respectively (PubMed:15047697). Has dehydroascorbate (DHA) reductase and monodehydroascorbate (MDA) reductase activities (Ref.5). Catalyzes the reactions of carbonate dehydratase and DHA reductase independently of zinc and glutathione (GSH). The coupled reaction is capable of recycling a plant antioxidant ascorbate using ubiquitous compounds H(2)O and CO(2) (By similarity). Exhibits antioxidant activity. Able to scavenge 1,1-diphenyl-2-picrylhydrazyl (DPPH) radical and hydroxyl radicals (PubMed:11600050). Exhibits immunomodulatory activity. Activates Toll-like receptor 4 signaling pathways by up-regulating the gene expression of proinflammatory cytokines, such as tumor necrosis factor alpha, interleukin-1 beta and interleukin-6, and chemokines RANTES and MCP-1, in mouse RAW 264.7 macrophages. Stimulates the phagocytosis of E.coli by the LPS-treated mouse macrophages (By similarity).
Domains: Carb_anhydrase (PF00194)

## Associated metabolites
4-Nitrophenyl acetate

## Gene Ontology
Biological process: positive regulation of phagocytosis; negative regulation of endopeptidase activity; cellular response to carbon dioxide; cellular oxidant detoxification; carbon utilization; response to oxygen radical; positive regulation of gene expression
Molecular function: zinc ion binding; protein homodimerization activity; serine-type endopeptidase inhibitor activity; nutrient reservoir activity; monodehydroascorbate reductase (NADH) activity; carbonate dehydratase activity; antioxidant activity; L-ascorbic acid binding

## References
PMID 15047697, PMID 18303202, PMID 10552514, PMID 29423371, PMID 11600050